RHEA:21300: cerebroside-sulfatase

Enzyme classification: EC 3.1.6.8, cerebroside-sulfatase
Equation: an N-acyl-1-beta-D-(3-O-sulfo)-galactosyl-sphing-4-enine + H2O = a beta-D-galactosyl-(1<->1')-N-acylsphing-4-enine + sulfate + H(+)
Left side:
- an N-acyl-1-beta-D-(3-O-sulfo)-galactosyl-sphing-4-enine [β-D-galactosylceramide sulfate(1−)]: CHEBI:75956; formula C25H45NO11SR, charge -1; SMILES *C(=O)N[C@@H](CO[C@@H]1O[C@H](CO)[C@H](O)[C@H](OS(=O)(=O)[O-])[C@H]1O)[C@H](O)/C=C/CCCCCCCCCCCCC
- H2O [water]: CHEBI:15377; formula H2O, charge 0; SMILES O
Right side:
- a beta-D-galactosyl-(1<->1')-N-acylsphing-4-enine [N-acyl-β-D-galactosylsphingosine]: CHEBI:18390; formula C25H46NO8R, charge 0; SMILES *C(=O)N[C@@H](CO[C@@H]1O[C@H](CO)[C@H](O)[C@H](O)[C@H]1O)[C@H](O)/C=C/CCCCCCCCCCCCC
- sulfate: CHEBI:16189; formula O4S, charge -2; SMILES O=S(=O)([O-])[O-]
- H(+) [hydron]: CHEBI:15378; formula H, charge 1; SMILES [H+]
Reaction SMILES (left to right): *C(=O)N[C@@H](CO[C@@H]1O[C@H](CO)[C@H](O)[C@H](OS(=O)(=O)[O-])[C@H]1O)[C@H](O)/C=C/CCCCCCCCCCCCC.[H]O[H]>>*C(=O)N[C@@H](CO[C@@H]1O[C@H](CO)[C@H](O)[C@H](O)[C@H]1O)[C@H](O)/C=C/CCCCCCCCCCCCC.O=S(=O)([O-])[O-].[H+]
Status: approved, chemically balanced.
Gene Ontology function: GO:0004098 cerebroside-sulfatase activity
Cross-references: KEGG R04856; KEGG R06280
Specific form of: 1-(3-O-sulfo-beta-D-galactosyl)-ceramide + H2O = a beta-D-Gal-(1<->1')-ceramide + sulfate + H(+) (RHEA:74519)

Enzymes curated in Swiss-Prot (3 proteins, 3 organisms):
- Homo sapiens (Human): ARSA, Arylsulfatase A (P15289; physiological direction left-to-right; experimental; PMID:10751093, PMID:19224915, PMID:24294900)
- Mus musculus (Mouse): Arsa, Arylsulfatase A (P50428; physiological direction left-to-right; experimental; PMID:24294900, PMID:11919180)
- Bos taurus (Bovine): ARSA, Arylsulfatase A (Q08DD1; physiological direction left-to-right; by similarity)

Literature: PMID:24294900, PMID:11919180, PMID:12888274
